EC 3.2.1.96: mannosyl-glycoprotein endo-beta-N-acetylglucosaminidase (BRENDA) (part 3 of 5)
Reaction: Endohydrolysis of the N,N'-diacetylchitobiosyl unit in high-mannose glycopeptides and glycoproteins containing the -[Man(GlcNAc)2]Asn- structure. One N-acetyl-D-glucosamine residue remains attached to the protein; the rest of the oligosaccharide is released intact

Roberts, G.; Tarelli, E.; Homer, K.A.; Philpott-Howard, J.; Beighton, D. Production of an endo-beta-N-acetylglucosaminidase activity mediates growth of Enterococcus faecalis on a high-mannose-type glycoprotein (2000), J. Bacteriol., 182, 882-890.
Organisms: Enterococcus faecalis
Substrates and products: RNase B + H2O -> ? (model glycoprotein with a single N-glycosylation site occupied by a family of high-mannose-type glycans, is degraded of all high mannose-type glycoforms to a single N-linked N-acetylglucosamine residue)

Muramatsu, H.; Tachikui, H.; Ushida, H.; Song, X.J.; Qiu, Y.; Yamamoto, S.; Muramatsu, T. Molecular cloning and expression of endo-beta-N-acetylglucosaminidase D, which acts on the core structure of complex type asparagine-linked oligosaccharides (2001), J. Biochem., 129, 923-928.
Organisms: Streptococcus pneumoniae
Protein: Endo D (Q93HW0)
Substrates and products: (Man)5(GlcNAc)2-Asn + H2O -> ?; cleaves the di-N-acetylchitobiose structure in asparagine-linked oligosaccharides and complex type glycopeptides from thyrogloblulin after digestion with neuramidase, beta-galactosidase and beta-N-acetylgucosaminidase
Molecular weight: 178000 Da (SDS-PAGE)
Cloning: expressed in Escherichia coli
Names used: Endo D

Fujita, K.; Miyamura, T.; Sano, M.; Kato, I.; Takegawa, K. Transfer of high-mannose-type oligosaccharides to disaccharides by endo-beta-N-acetylglucosaminidase from Arthrobacter protophormiae (2002), J. Biosci. Bioeng., 93, 614-617.
Organisms: Glutamicibacter protophormiae
Substrates and products: (Man)6-GlcNAc-Glc-alpha-Glc + H2O -> ?; dansyl-Asn-(GlcNAc)2(Man)6 + H2O -> dansyl-Asn-GlcNAc + (Man)6GlcNAc; enzyme has transglycosylation activity, high-mannose-type oligosaccharides are transferred to suitable glycosides as acceptor substrates, enzyme transfers high-mannose-type oligosaccharides more efficiently to beta-linked disaccharides than to alpha-linked disaccharides
Names used: endo-beta-GlcNAc-ase

Roberts, G.; Homer, K.A.; Tarelli, E.; Philpott-Howard, J.; Devriese, L.A.; Beighton, D. Distribution of endo-beta-N-acetylglucosaminidase amongst enterococci (2001), J. Med. Microbiol., 50, 620-626.
Organisms: Enterococcus casseliflavus, Enterococcus cecorum, Enterococcus dispar, Enterococcus durans, Enterococcus faecalis, Enterococcus gallinarum, Enterococcus hirae, Enterococcus mundtii, Enterococcus sulfureus, no activity in Enterococcus faecium
Substrates and products: 4-methylumbelliferyl-alpha-D-mannopyranoside + H2O -> 4-methylumbelliferone + alpha-D-mannopyranose [Enterococcus durans, Enterococcus hirae, Enterococcus casseliflavus, Enterococcus mundtii, Enterococcus gallinarum, Enterococcus dispar, Enterococcus sulfureus, Enterococcus cecorum]; 4-methylumbelliferyl-alpha-D-mannopyranoside + H2O -> 4-methylumbelliferol + alpha-D-mannopyranose [Enterococcus faecalis]; 4-methylumbelliferyl-beta-D-mannopyranoside + H2O -> 4-methylumbelliferone + beta-D-mannopyranose [Enterococcus durans, Enterococcus hirae, Enterococcus casseliflavus, Enterococcus mundtii, Enterococcus gallinarum, Enterococcus dispar, Enterococcus sulfureus, Enterococcus cecorum]; 4-methylumbelliferyl-beta-mannopyranoside + H2O -> 4-methylumbelliferol + beta-D-mannopyranose [Enterococcus faecalis]; RNase B + H2O -> ? (cleaves high mannose-type glycans in glycoproteins between the N-acetylglucosamine residues of the pentasaccharide core) [Enterococcus faecalis, Enterococcus durans, Enterococcus hirae, Enterococcus casseliflavus, Enterococcus mundtii, Enterococcus gallinarum, Enterococcus dispar, Enterococcus sulfureus, Enterococcus cecorum]

Suzuki, T.; Yano, K.; Sugimoto, S.; Kitajima, K.; Lennarz, W.J.; Inoue, S.; Inoue, Y.; Emori, Y. Endo-beta-N-acetylglucosaminidase, an enzyme involved in processing of free oligosaccharides in the cytosol (2002), Proc. Natl. Acad. Sci. USA, 99, 9691-9696.
Organisms: Homo sapiens
Protein: ENGASE (Q8NFI3)
Substrates and products: Asn(Man4GlcNAc4) + H2O -> ?
Specific activity: 2.3 µmol/min/mg
Source tissue: brain; heart; kidney; liver; lung; lung (weak expression); muscle; pancreas; spleen (highest activity); thymus
Molecular weight: 55000 Da (SDS-PAGE)
Cloning: expressed in COS-7 cells
Purification: homogeneity

Kimura, Y. Structural features of free N-glycans occurring in developing or growing plant cells and functional feature of plant endo-beta-N-acetylglucosaminidase (2000), Trends Glycosci. Glycotechnol., 12, 103-112.
Organisms: Cucurbita moschata, Ginkgo biloba
Protein: pumpkin [Cucurbita moschata]
Natural substrates and products: important role in the development of growing process of seedlings, involved in the production of high-mannose type glycans [Cucurbita moschata, Ginkgo biloba]
Substrates and products: (Man)5(GlcNAc)2-pyridylamino + H2O -> (Man)5(GlcNAc) + 2-(acetylamino)-2-deoxy-N-pyridin-2-yl-beta-D-glucopyranosylamine [Cucurbita moschata, Ginkgo biloba]; (Man)6(GlcNAc)2-pyridylamino + H2O -> ? [Ginkgo biloba]; (Man)7(GlcNAc)2-pyridylamino + H2O -> ? [Ginkgo biloba]; (Man)8(GlcNAc)2-pyridylamino + H2O -> ? [Ginkgo biloba]; (Man)9(GlcNAc)2-pyridylamino + H2O -> ? [Ginkgo biloba]
Localisation: cytosol [Cucurbita moschata]
Source tissue: cotyledon [Cucurbita moschata]; seed [Ginkgo biloba]
Names used: ENGase [Cucurbita moschata, Ginkgo biloba]

Yamamoto, S.; Muramatsu, H.; Muramatsu, T. Mutational studies on endo-beta-N-acetylglucosaminidase D which hydrolyzes core portion of asparagine-linked complex type oligosaccharides (2005), Glycoconj. J., 22, 35-42.
Organisms: Streptococcus pneumoniae
Substrates and products: complex-type aspargine-linked oligosaccharide + H2O -> ? (hydrolysis of the di-N-acetylchitobiose structure. The specificity for complex type oligosaccharides is probably defined by multiple domains in Endo D structure)
Variants: del316/delY319/E320 (mutation completely removes the activity for (Man)5(GlcNAc)2Asn, a low level of activity towards (Man)3(GlcNAc)2Asn remains); delE324 (loss of activity); delW359/delY360 (loss of activity); truncated enzyme form in which 134 N-terminal and 599-C-tterminal amino acids are deleted, still retains enzymatic activity. The specificity of the truncated enzyme is indistinguishable from the intact enzyme and also acts on the core structure of the asparagine-linked oligosaccharides attached to intact IgG
Thermal stability: 50 °C (5 min, about 90% loss of activity); 55 °C (5 min, about 65% loss of activity)
Cloning: overexpression in Escherichia coli TOP10, enzymes with truncation or point mutation
Names used: Endo D; endo-beta-N-acetylglucosaminidase D

Li, B.; Zeng, Y.; Hauser, S.; Song, H.; Wang, L. Highly efficient endoglycosidase-catalyzed synthesis of glycopeptides using oligosaccharide oxazolines as donor substrates (2005), J. Am. Chem. Soc., 127, 9692-9693.
Organisms: Glutamicibacter protophormiae, Mucor hiemalis
Substrates and products: the enzyme hydrolyzes the beta-1,4-glycosidic bond in the core N,N'-diacetylchitobiose moiety of N-glycoproteins to release the N-glycan. The enzyme also possesses transglycosylation activity and is able to transfer the released N-glycan to a GlcNAc-peptide acceptor to form a new glycopeptide [Mucor hiemalis, Glutamicibacter protophormiae]
Application: synthesis (highly efficient chemoenzymatic synthesis of N-glycopeptides. The use of the synthetic oligosaccharide oxazolines as the donor substrates for the transglycosylation expands the substrate availability and results in substantial enhancement of the synthetic efficiency) [Mucor hiemalis, Glutamicibacter protophormiae]
Names used: Endo-A [Glutamicibacter protophormiae]; endo-M [Mucor hiemalis]

Kwan, E.M.; Boraston, A.B.; McLean, B.W.; Kilburn, D.G.; Warren, R.A. N-Glycosidase-carbohydrate-binding module fusion proteins as immobilized enzymes for protein deglycosylation (2005), Protein Eng. Des. Sel., 18, 497-501.
Organisms: Elizabethkingia meningoseptica
Substrates and products: denatured RNase B + H2O -> ?
Variants: a carbohydrate-binding module is fused to the N-terminus of mannosyl-glycoprotein endo-beta-N-acetylglucosaminidase. The fusion protein also carries a hexahistidine tag and is as effective as the native enzyme at deglycosylating RNaseB
Cloning: expression in Escherichia coli, carbohydrate-binding module fused to the N-terminus of mannosyl-glycoprotein endo-beta-N-acetylglucosaminidase. The fusion protein also carries a hexahistidine tag
Purification: carbohydrate-binding module fused to the N-terminus of mannosyl-glycoprotein endo-beta-N-acetylglucosaminidase. The fusion protein also carries a hexahistidine tag
Names used: EndoF1

Faugeron, C.; Mollet, J.; Karamanos, Y.; Morvan, H. Activities of de-N-glycosylation are ubiquitously found in tomato plant (2006), Acta Physiol. Plant., 28, 557-565.
Organisms: Solanum lycopersicum
Source tissue: apical bud (high activity); flower (high activity); leaf (leaf blade, high activity); enzyme activity is present in all organs tested, with quantitative differences. In youngest parts of the plant, both endo N-acetyl-beta-D-glucosaminidase and N4-N-acetyl-beta-D-glucosaminidase activity are detected, associated with high levels of proteins and protease activities

Ito, K.; Miyagawa, K.; Matsumoto, M.; Yabuno, S.; Kawakami, N.; Hamaguchi, T.; Iizuka, M.; Minamiura, N. Evidence for the transglycosylation of complex type oligosaccharides of glycoproteins by endo-beta-N-acetylglucosaminidase HS (2006), Arch. Biochem. Biophys., 454, 89-99.
Organisms: Homo sapiens
Substrates and products: calf fetuin + 4-nitrophenyl-beta-D-glucoside -> ? (product: transfer of triantennary complex type oligosaccharide, yield 3.4%); hen egg glycopeptide + 4-nitrophenyl-beta-D-glucose -> ? (product: transfer of asparagine-linked oligosaccharide); human alpha1-acid glycoprotein + 4-nitrophenyl-beta-D-glucose -> ? (product: transfer of bi-, tri- and tetraantennary complex type oligosaccharide, yield 1.7%); transferrin + 4-nitrophenyl-alpha-D-galactoside -> ? (product: transfer of asialobiantennary complex type oligosaccharide of human native transferrin); transferrin + 4-nitrophenyl-alpha-D-glucoside -> ? (product: transfer of asialobiantennary complex type oligosaccharide of human native transferrin); transferrin + 4-nitrophenyl-beta-D-galactoside -> ? (product: transfer of asialobiantennary complex type oligosaccharide of human native transferrin); transferrin + 4-nitrophenyl-beta-D-glucoside -> ? (product: transfer of asialobiantennary complex type oligosaccharide of human native transferrin with yield of 1.1%); transferrin + 4-nitrophenyl-beta-D-mannoside -> ? (product: transfer of asialobiantennary complex type oligosaccharide of human native transferrin); transferrin + 4-nitrophenyl-beta-D-xyloside -> ? (product: transfer of asialobiantennary complex type oligosaccharide of human native transferrin); transferrin + 4-nitrophenyl-glycerol -> ? (product: transfer of asialobiantennary complex type oligosaccharide of human native transferrin); transferrin + 4-nitrophenyl-N-acetyl-beta-D-glucosaminide -> ? (product: transfer of asialobiantennary complex type oligosaccharide of human native transferrin)

Fujita, K.; Yamamoto, K. A remodeling system for the oligosaccharide chains on glycoproteins with microbial endo-beta -N-acetylglucosaminidases (2006), Biochim. Biophys. Acta, 1760, 1631-1635.
Organisms: Mucor hiemalis
Substrates and products: carboxypeptidase Y + Lys-Val-Ala-Asn((NeuAc-Gal-GlcNAc-Man)2Man-GlcNAc2)-Lys-Thr -> ? (product: change of hyperglycosylated protein to a sialyl complex type glycoprotein); invertase + Lys-Val-Ala-Asn((NeuAc-Gal-GlcNAc-Man)2Man-GlcNAc2)-Lys-Thr -> ? (product: change of hyperglycosylated protein to a sialyl complex type glycoprotein); RNase B + Lys-Val-Ala-Asn((NeuAc-Gal-GlcNAc-Man)2Man-GlcNAc2)-Lys-Thr -> ? (product: change of high-mannose type oligosaccharide of Rnase B to a sialyl complex type)
Application: synthesis (use of enzyme for the in vitro synthesis of glycoproteins containing complex type oligosaccharides from glycoproteins produced by yeast. Transglycosylation activity of enzyme can change high-mannose type oligosaccharides on glycoproteins to complex type ones)

Li, B.; Takegawa, K.; Suzuki, T.; Yamamoto, K.; Wang, L.X. Synthesis and inhibitory activity of oligosaccharide thiazolines as a class of mechanism-based inhibitors for endo-beta-N-acetylglucosaminidases (2008), Bioorg. Med. Chem., 15, 4670-4675.
Organisms: Flavobacterium sp., Glutamicibacter protophormiae, Homo sapiens, Mucor hiemalis
Inhibitors (-): not inhibitory up to 0.1 mM: O-(beta-D-mannopyranosyl)-(1,4)-(1,2-dideoxy-alpha-D-glucopyrano)-[2,1-d]-2-thiazoline, O-(alpha-D-Mannopyranosyl)-(1,6)-[(alpha-D-mannopyranosyl)-(1,3)]-beta-D-mannopyranosyl-(1,4)-(1,2-dideoxy-alpha-D-glucopyrano)-[2,1-d]-2-thiazoline [Flavobacterium sp.]; O-(2,3,4,6-tetra-O-acetyl-alpha-D-mannopyranosyl)-(1,6)-[(2,3,4,6-tetra-O-acetyl-alpha-D-mannopyranosyl)-(1,3)]-2,4-di-O-acetyl-beta-D-mannopyranosyl-(1,4)-(3,6-di-O-acetyl-1,2-dideoxy-alpha-D-glucopyrano)-[2,1-d]-2-thiazoline (75% inhibition at 0.001 mM) [Flavobacterium sp.]; O-(2,3,4,6-tetra-O-acetyl-alpha-D-mannopyranosyl)-(1,6)-[(2,3,4,6-tetra-O-acetyl-alpha-D-mannopyranosyl)-(1,3)]-2,4-di-O-acetyl-beta-D-mannopyranosyl-(1,4)-(3,6-di-O-acetyl-1,2-dideoxy-alpha-D-glucopyrano)-[2,1-d]-2-thiazoline [Glutamicibacter protophormiae, Homo sapiens, Mucor hiemalis]; O-(alpha-D-mannopyranosyl)-(1,6)-[(alpha-D-mannopyranosyl)-(1,3)]-beta-D-mannopyranosyl-(1,4)-(1,2-dideoxy-alpha-D-glucopyrano)-[2,1-d]-2-thiazoline [Glutamicibacter protophormiae, Mucor hiemalis]; O-(beta-D-mannopyranosyl)-(1,4)-(1,2-dideoxy-alpha-D-glucopyrano)-[2,1-d]-2-thiazoline [Glutamicibacter protophormiae, Mucor hiemalis]
IC50: 0.00022 mM for O-(2,3,4,6-tetra-O-acetyl-alpha-D-mannopyranosyl)-(1,6)-[(2,3,4,6-tetra-O-acetyl-alpha-D-mannopyranosyl)-(1,3)]-2,4-di-O-acetyl-beta-D-mannopyranosyl-(1,4)-(3,6-di-O-acetyl-1,2-dideoxy-alpha-D-glucopyrano)-[2,1-d]-2-thiazoline (pH 6.5, 30°C) [Glutamicibacter protophormiae]; 0.00042 mM for O-(2,3,4,6-tetra-O-acetyl-alpha-D-mannopyranosyl)-(1,6)-[(2,3,4,6-tetra-O-acetyl-alpha-D-mannopyranosyl)-(1,3)]-2,4-di-O-acetyl-beta-D-mannopyranosyl-(1,4)-(3,6-di-O-acetyl-1,2-dideoxy-alpha-D-glucopyrano)-[2,1-d]-2-thiazoline (pH 6.5, 30°C) [Homo sapiens]; 0.006 mM for O-(2,3,4,6-tetra-O-acetyl-alpha-D-mannopyranosyl)-(1,6)-[(2,3,4,6-tetra-O-acetyl-alpha-D-mannopyranosyl)-(1,3)]-2,4-di-O-acetyl-beta-D-mannopyranosyl-(1,4)-(3,6-di-O-acetyl-1,2-dideoxy-alpha-D-glucopyrano)-[2,1-d]-2-thiazoline (pH 6.5, 30°C) [Mucor hiemalis]; 0.013 mM for O-(alpha-D-mannopyranosyl)-(1,6)-[(alpha-D-mannopyranosyl)-(1,3)]-beta-D-mannopyranosyl-(1,4)-(1,2-dideoxy-alpha-D-glucopyrano)-[2,1-d]-2-thiazoline (pH 6.5, 30°C) [Glutamicibacter protophormiae]; 0.038 mM for O-(beta-D-mannopyranosyl)-(1,4)-(1,2-dideoxy-alpha-D-glucopyrano)-[2,1-d]-2-thiazoline (pH 6.5, 30°C) [Glutamicibacter protophormiae]; 0.064 mM for O-(alpha-D-mannopyranosyl)-(1,6)-[(alpha-D-mannopyranosyl)-(1,3)]-beta-D-mannopyranosyl-(1,4)-(1,2-dideoxy-alpha-D-glucopyrano)-[2,1-d]-2-thiazoline (pH 6.5, 30°C) [Mucor hiemalis]; 0.08 mM for O-(beta-D-mannopyranosyl)-(1,4)-(1,2-dideoxy-alpha-D-glucopyrano)-[2,1-d]-2-thiazoline (pH 6.5, 30°C) [Mucor hiemalis]

Rising, T.W.; Claridge, T.D.; Davies, N.; Gamblin, D.P.; Moir, J.W.; Fairbanks, A.J. Synthesis of N-glycan oxazolines: donors for endohexosaminidase catalysed glycosylation (2006), Carbohydr. Res., 341, 1574-1596.
Organisms: Streptomyces sp.
Substrates and products: 2-methyl-[alpha-D-mannopyranosyl-(1,3)-beta-D-mannopyranosyl-(1,4)-alpha-D-glucopyrano]-[2,1-d]-oxazoline + N4-(2-acetamido-2-deoxy-beta-D-glucopyranosyl)-1-methyl-N2-(benzyloxycarbonyl)-L-asparagine -> (N4-(alpha-D-mannopyranosyl)-(1,3)-beta-D-mannopyranosyl-(1,4)-2-acetamido-2-deoxy-beta-D-glucopyranosyl-(1,4)-2-acetamido-2-deoxy-beta-D-glucopyranosyl-1-methyl-N2-benzyloxycarbonyl)-L-asparagine + ? (product: yield 81%)
Application: synthesis (synthesis of oxazoline mono-, di-, tri- and hexasaccharides as potential glycosyl donors for enzyme catalyzed glycosylation of glycopeptides and glycoprotein remodelling)

Rising, T.W.; Claridge, T.D.; Moir, J.W.; Fairbanks, A.J. Endohexosaminidase M: exploring and exploiting enzyme substrate specificity (2006), Chembiochem, 7, 1177-1180.
Organisms: Mucor hiemalis
Substrates and products: O-(beta-D-mannopyranosyl)-(1,4)-(1,2-dideoxy-alpha-D-glucopyrano)-[2,1-d]-2-oxazoline + 2-O-acetyl-3,4,6-tri-O-benzyl-alpha-D-mannopyranosyl trichloroacetimidate -> ethyl 2-O-acetyl-3,4,6-tri-O-benzyl-alpha-D-mannopyranosyl-(1-3)-4,6-O-benzylidene-2-O-levulinoyl-1-thio-beta-D-glucopyranoside + ? (product: yield of 98%)

Zeng, Y.; Wang, J.; Li, B.; Hauser, S.; Li, H.; Wang, L.X. Glycopeptide synthesis through endo-glycosidase-catalyzed oligosaccharide transfer of sugar oxazolines: probing substrate structural requirement (2006), Chemistry, 12, 3355-3364.
Organisms: Glutamicibacter protophormiae
Substrates and products: minimum structure of the donor substrate required for transglycosylation is the Man-beta-1,4-N-acetyl-Glc oxazoline moiety. Replacement of beta-D-mannose with beta-D-glucose, beta-D-galactose, or beta-D-N-acetylglucose monosaccharides results in loss of substrate activity for the disaccharide oxazoline; O-(alpha-D-mannopyranosyl)-(1,6)-[(alpha-D-mannopyranosyl)-(1,3)]-beta-D-mannopyranosyl-(1,4)-(1,2-dideoxy-alpha-D-glucopyrano)-[2,1-d]-2-oxazoline + benzyl alpha-D-mannopyranoside -> 2,3,4,6-tetra-O-acetyl-1-O-(2,2,2-trichloroethanimidoyl)-alpha-D-mannopyranose + ?; O-(beta-D-mannopyranosyl)-(1,4)-(1,2-dideoxy-alpha-D-glucopyrano)-[2,1-d]-2-oxazoline + benzyl alpha-D-mannopyranoside -> benzyl 2,4-di-O-benzoyl-alpha-D-mannopyranoside + ?
Application: synthesis (construction of natural or selectively modified glycopeptides by endoglycosidase-catalyzed transglycosylation)

Fujita, K.; Sato, R.; Toma, K.; Kitahara, K.; Suganuma, T.; Yamamoto, K.; Takegawa, K. Identification of the catalytic acid base residue of Arthrobacter endo-beta-N-acetylglucosaminidase by chemical rescue of an inactive mutant (2007), J. Biochem., 142, 301-306.
Organisms: Glutamicibacter protophormiae
Substrates and products: dansyl-Asn-(GlcNAc)2(Man)5 + H2O -> dansyl-Asn-GlcNAc + ?
KM: 0.207 mM for dansyl-Asn-(GlcNAc)2(Man)5 (wild-type, pH 6.0, 37°C); 0.876 mM for dansyl-Asn-(GlcNAc)2(Man)5 (mutant E174A, presence of 2 M sodium azide, pH 6.0, 37°C)
kcat: 0.0458 s-1 for dansyl-Asn-(GlcNAc)2(Man)5 (mutant E174A, presence of 2 M sodium azide, pH 6.0, 37°C); 365 s-1 for dansyl-Asn-(GlcNAc)2(Man)5 (wild-type, pH 6.0, 37°C)
Variants: E173A (mutation in catalytically essential residue. Partial rescue of activity by addition of sodium azide or sodium formate, the produced beta-glycosyl azide retaines the anomeric configuration)
Cloning: expression in Escherichia coli

Umekawa, M.; Huang, W.; Li, B.; Fujita, K.; Ashida, H.; Wang, L.X.; Yamamoto, K. Mutants of Mucor hiemalis endo-{beta}-N-acetylglucosaminidase show enhanced transglycosylation and glycosynthase-like activities (2008), J. Biol. Chem., 283, 4469-4479.
Organisms: Mucor hiemalis
Substrates and products: 4-methylumbelliferyl-beta-D-N-acetylglucosaminide + H2O -> 4-methylumbelliferone + beta-D-N-acetylglucosamine; dansyl-Lys-Val-Ala-Asn((NeuAc-Gal-GlcNAc-Man)2Man-GlcNAc2)-Lys-Thr + H2O -> ?; Lys-Val-Ala-Asn((NeuAc-Gal-GlcNAc-Man)2Man-GlcNAc2)-Lys-Thr + 4-methylumbelliferyl-beta-D-N-acetylglucosaminide -> ?
Specific activity: 0.00039 µmol/min/mg (mutant N175A, hydrolytic activity, pH 6.25, 30°C); 0.0017 µmol/min/mg (mutant N249S, transglycosylation activity, pH 6.25, 30°C); 0.0018 µmol/min/mg (mutant W251N, transglycosylation activity, pH 6.25, 30°C); 0.0027 µmol/min/mg (mutant Y250N, transglycosylation activity, pH 6.25, 30°C); 0.023 µmol/min/mg (mutant N230S, transglycosylation activity, pH 6.25, 30°C); 0.023 µmol/min/mg (mutant Y217F/W228F, transglycosylation activity, pH 6.25, 30°C); 0.026 µmol/min/mg (mutant W228F, transglycosylation activity, pH 6.25, 30°C); 0.058 µmol/min/mg (wild-type, transglycosylation activity, pH 6.25, 30°C); 0.085 µmol/min/mg (mutant Y217F, transglycosylation activity, pH 6.25, 30°C); 0.3 µmol/min/mg (mutant Y250N, hydrolytic activity, pH 6.25, 30°C); 0.32 µmol/min/mg (mutant N249S, hydrolytic activity, pH 6.25, 30°C); 0.43 µmol/min/mg (mutant W251N, hydrolytic activity, pH 6.25, 30°C); 0.46 µmol/min/mg (mutant W228F, hydrolytic activity, pH 6.25, 30°C); 0.62 µmol/min/mg (mutant Y217F/W228F, hydrolytic activity, pH 6.25, 30°C); 0.7 µmol/min/mg (mutant N230S, hydrolytic activity, pH 6.25, 30°C); 1.2 µmol/min/mg (mutant Y217F, hydrolytic activity, pH 6.25, 30°C); 1.6 µmol/min/mg (wild-type, hydrolytic activity, pH 6.25, 30°C)
Variants: E177A (complete loss of activities); N175A (mutant acts like a glycosynthase. Mutation knocks out the hydrolytic activity, but mutant takes sugar oxazolines as donor substrates for transglycosylation); N230S (reduction in transglycosylation activity); N249S (almost complete loss of transglycosylation activity); W228F (reduction in transglycosylation activity); W251N (almost complete loss of transglycosylation activity); Y217F (enhanced transglycosylation activity and diminished hydrolytic activity); Y217F/W228F (reduction in transglycosylation activity); Y250N (almost complete loss of transglycosylation activity)
Application: medicine (use of enzyme for synthesis of a human immunodeficiency virus type 1 glycopeptide with potent anti-HIV activity); synthesis (use of enzyme for synthesis of a human immunodeficiency virus type 1 glycopeptide with potent anti-HIV activity)

Nakamura, K.; Inoue, M.; Maeda, M.; Nakano, R.; Hosoi, K.; Fujiyama, K.; Kimura, Y. Molecular cloning and gene expression analysis of tomato endo-beta-N-acetylglucosaminidase, an endoglycosidase involved in the production of high-mannose type free N-glycans during tomato fruit ripening (2009), Biosci. Biotechnol. Biochem., 73, 461-464.
Organisms: Solanum lycopersicum
Substrates and products: Manalpha1-2Manalpha1-6(Manalpha1-2Manalpha1-3)Manalpha1-6(Manalpha1-2Manalpha1-2Manalpha1-3)Manbeta1-4GlcNAcbeta1-4GlcNAc-PA + H2O -> Manalpha1-2Manalpha1-6(Manalpha1-2Manalpha1-3)Manalpha1-6(Manalpha1-2Manalpha1-2Manalpha1-3)Manbeta1-4GlcNAc + 2-(acetylamino)-2-deoxy-N-pyridin-2-yl-beta-D-glucopyranosylamine; Manalpha1-2Manalpha1-6(Manalpha1-3)Manalpha1-6(Manalpha1-2Manalpha1-2Manalpha1-3)Manbeta1-4GlcNAcbeta1-4GlcNAc-PA + H2O -> Manalpha1-2Manalpha1-6(Manalpha1-3)Manalpha1-6(Manalpha1-2Manalpha1-2Manalpha1-3)Manbeta1-4GlcNAc + 2-(acetylamino)-2-deoxy-N-pyridin-2-yl-beta-D-glucopyranosylamine; Manalpha1-2Manalpha1-6(Manalpha1-3)Manalpha1-6(Manalpha1-2Manalpha1-3)Manbeta1-4GlcNAcbeta1-4GlcNAc-PA + H2O -> ?; Manalpha1-3Manalpha1-6(Manalpha1-2Manalpha1-3)Manbeta1-4GlcNAcbeta1-4GlcNAc-PA + H2O -> ?; Manalpha1-6(Manalpha1-3)Manalpha1-6(Manalpha1-2Manalpha1-2Manalpha1-3)Manbeta1-4GlcNAcbeta1-4GlcNAc-PA + H2O -> Manalpha1-6(Manalpha1-3)Manalpha1-6(Manalpha1-2Manalpha1-2Manalpha1-3)Manbeta1-4GlcNAc + 2-(acetylamino)-2-deoxy-N-pyridin-2-yl-beta-D-glucopyranosylamine; Manalpha1-6(Manalpha1-3)Manalpha1-6(Manalpha1-2Manalpha1-3)Manbeta1-4GlcNAcbeta1-4GlcNAc-PA + H2O -> ?; Manalpha1-6(Manalpha1-3)Manalpha1-6(Manalpha1-3)Manbeta1-4GlcNAcbeta1-4GlcNAc-PA + H2O -> ?; recombinant Endo-LE, as well as native Endo-LE, is highly active towards high mannose type N-glycans with the Manalpha1-2Manalpha1-3Manbeta1-4GlcNAcbeta1-4GlcNAc unit
Source tissue: fruit (expression of Endo-LE mRNA does not vary significantly with the tomato ripening process)
pH optimum: 6.5
Cloning: expressed from vector pET41-b in Escherichia coli BL21 (DE3)
Names used: endo-beta-N-acetylglucosaminidase; endo-LE; ENGase

Ochiai, H.; Huang, W.; Wang, L.X. Endo-beta-N-acetylglucosaminidase-catalyzed polymerization of beta-Glcp-(1-->4)-GlcpNAc oxazoline: a revisit to enzymatic transglycosylation (2009), Carbohydr. Res., 344, 592-598.
Organisms: Glutamicibacter protophormiae
Substrates and products: beta-Glcp-(1-4)-GlcpNAc-oxazoline -> ? (Endo-A shows only marginal activity for transglycosylation with the disaccharide oxazoline. When used in a relatively large quantity, Endo-A can promote the transglycosylation of the disaccharide oxazoline to a GlcpNAc-Asn acceptor (it catalyzes the transfer of alpha-Manp-(1-3)-beta-Glcp-(1-4)-GlcpNAc-oxazoline to the acceptor). Endo-A promotes polymerization of beta-Glcp-(1-4)-GlcpNAc-oxazoline)
Cloning: pGEX-2T/Endo-A plasmid overexpressed in Escherichia coli
Application: polymerization by endo-beta-N-acetylglucosaminidase may find useful applications for the synthesis of novel artificial polysaccharides
Names used: Endo-A; endo-beta-N-acetylglucosaminidase

Yin, J.; Li, L.; Shaw, N.; Li, Y.; Song, J.K.; Zhang, W.; Xia, C.; Zhang, R.; Joachimiak, A.; Zhang, H.C.; Wang, L.X.; Liu, Z.J.; Wang, P. Structural basis and catalytic mechanism for the dual functional endo-beta-N-acetylglucosaminidase A (2009), PLoS ONE, 4, e4658.
Organisms: Glutamicibacter protophormiae
Protein: Q9ZB22
Substrates and products: GlcNAc-Asn + Manalpha(1-6)(Manalpha(1-3))Manbeta(1-4)GlcNAc -> Manalpha(1-6)(Manalpha(1-3))Manbeta(1-4)GlcNAcbeta(1-4)GlcNAc-Asn (Manalpha(1-6)(Manalpha(1-3))Manbeta(1-4)GlcNAc-thiazoline is a transition state mimic and is resistant to Endo-A hydrolysis); conserved essential catalytic residues E173, N171 and Y205 are within hydrogen bonding distance of the substrate. W216 and W244 regulate access to the active site during transglycosylation by serving as gate-keepers
Inhibitors (-): Manalpha(1-6)(Manalpha(1-3))Manbeta(1-4)GlcNAc-thiazoline
Specific activity: 0.01 µmol/min/mg (specific transglycosylation activity of mutant N171A); 1.61 µmol/min/mg (specific transglycosylation activity of mutant Y205F); 1.72 µmol/min/mg (specific transglycosylation activity of the wild-type); 5.11 µmol/min/mg (specific transglycosylation activity of mutant Y299F)
Variants: N171A (completely abolishes enzymatic activity); Y205F (exhibits reduced hydrolysis activity with an increase in transglycosylation yields); Y299F (3fold increase in the transglycosylation activity, while the hydrolysis activity remains unchanged)
Crystal structure: Endo-A in the native form or in complex with Man3GlcNAc-thiazoline or GlcNAc-Asn, between 2-3.5 A resolution. Crystals of Endo-A belong to P1 space group with four molecules of the protein in the asymmetric unit. The carbohydrate moiety sits above the TIM-barrel in a cleft region surrounded by aromatic residues. N171 is hydrogen bonded to the thiazoline nitrogen, mimicking the ability of the asparagine to orient the acetamido group for a nucleophilic attack on the anomeric carbon
Cloning: into vector pET15b and transformed into Escherichia coli BL21(DE3) cells
Purification: on Ni-NTA resin and on ion-exchange chromatography column and by gel filtration
Names used: Endo-A; endo-beta-N-acetylglucosaminidase A; ENGase

Umekawa, M.; Li, C.; Higashiyama, T.; Huang, W.; Ashida, H.; Yamamoto, K.; Wang, L.X. Efficient glycosynthase mutant derived from Mucor hiemalis endo-beta-N-acetylglucosaminidase capable of transferring oligosaccharide from both sugar oxazoline and natural N-glycan (2010), J. Biol. Chem., 285, 511-521.
Organisms: Mucor hiemalis
Natural substrates and products: Endo-M is unique in that it can transfer en bloc the oligosaccharide of various types of N-glycans onto different acceptors, and thereby it enzymatically generates diverse glycoconjugates
Substrates and products: 4-nitrophenyl beta-N-acetyl-D-glucosamine + H2O -> 4-nitrophenol + N-acetyl-D-glucosamine; Endo-M can transfer en bloc the oligosaccharide of various types of N-glycans onto different acceptors, using synthetic sugar oxazoline or biantennary complex-type sialylglycopeptide as donor substrates, and thereby it enzymatically generates diverse glycoconjugates, key residue is the catalytic Asn175. Most of the Asn175 mutants have significantly diminished hydrolysis activity but act as glycosynthases capable of using synthetic sugar oxazoline for transglycosylation
KM: kinetic analysis, kinetics for the transglycosylation using Man9GlcNAc-oxazoline as a donor substrate, overview; 3.5 mM for 4-nitrophenyl-beta-D-N-acetylglucosamine (pH 6.5, 30°C, recombinant mutant N175Q); 4.2 mM for 4-nitrophenyl-beta-D-N-acetylglucosamine (pH 6.5, 30°C, recombinant mutant N175G); 9.1 mM for 4-nitrophenyl-beta-D-N-acetylglucosamine (pH 6.5, 30°C, recombinant mutant Y217F/N175Q); 52 mM for 4-nitrophenyl-beta-D-N-acetylglucosamine (pH 6.5, 30°C, recombinant mutant D279A); 77.4 mM for 4-nitrophenyl-beta-D-N-acetylglucosamine (pH 6.5, 30°C, recombinant mutant N175A)
kcat: 11 s-1 for 4-nitrophenyl-beta-D-N-acetylglucosamine (pH 6.5, 30°C, recombinant mutant N175A); 64 s-1 for 4-nitrophenyl-beta-D-N-acetylglucosamine (pH 6.5, 30°C, recombinant mutant N175G); 67 s-1 for 4-nitrophenyl-beta-D-N-acetylglucosamine (pH 6.5, 30°C, recombinant mutant Y217F/N175Q); 150 s-1 for 4-nitrophenyl-beta-D-N-acetylglucosamine (pH 6.5, 30°C, recombinant mutant D279A); 250 s-1 for 4-nitrophenyl-beta-D-N-acetylglucosamine (pH 6.5, 30°C, recombinant mutant N175Q)
kcat/KM: 0.023 mM-1 s-1 for 4-nitrophenyl-beta-D-N-acetylglucosamine (pH 6.5, 30°C, recombinant mutant N175A); 0.126 mM-1 s-1 for 4-nitrophenyl-beta-D-N-acetylglucosamine (pH 6.5, 30°C, recombinant mutant Y217F/N175Q); 0.27 mM-1 s-1 for 4-nitrophenyl-beta-D-N-acetylglucosamine (pH 6.5, 30°C, recombinant mutant N175G); 1.2 mM-1 s-1 for 4-nitrophenyl-beta-D-N-acetylglucosamine (pH 6.5, 30°C, recombinant mutant N175Q); 1.28 mM-1 s-1 for 4-nitrophenyl-beta-D-N-acetylglucosamine (pH 6.5, 30°C, recombinant mutant D279A)
Specific activity: N175 mutant hydrolytic activities, and that of mutants E177A, E177Q, E177H, D218A, and D279A lay below 1% of wild-type activity, overview; 9.5 µmol/min/mg (purified recombinant wild-type enzyme, hydrolysis of natural N-glycan substrate)
Variants: D147A (site-directed mutagenesis, the mutant show 19% reduced activity compared to the wild-type enzyme); D158A (site-directed mutagenesis, the mutant show 88% reduced activity compared to the wild-type enzyme); D170A (site-directed mutagenesis, the mutant show 98.8% reduced activity compared to the wild-type enzyme); D218A (site-directed mutagenesis, the mutant shows only residual hydrolytic activity); D279A (site-directed mutagenesis, the mutant shows only residual hydrolytic activity); E177A (site-directed mutagenesis, the mutant shows only residual hydrolytic activity); E177H (site-directed mutagenesis, the mutant shows only residual hydrolytic activity); E177Q (site-directed mutagenesis, the mutant shows only residual hydrolytic activity); as to the specific hydrolysis activity for N-glycopeptide SGP, i.e. biantennary complex-type sialylglycopeptide, all the Asn175 mutants show none or only marginal activity, but most of the Asn175 mutants show transglycosylation activity with Man9GlcNAc-oxazoline; N175A (site-directed mutagenesis, the mutant shows only residual hydrolytic activity); N175D (site-directed mutagenesis, the mutant shows only residual hydrolytic activity); N175H (site-directed mutagenesis, the mutant shows only residual hydrolytic activity); N175M (site-directed mutagenesis, the mutant shows only residual hydrolytic activity); N175Q (site-directed mutagenesis, the mutant possesses dramatically enhanced glycosynthase-like activity with sugar oxazoline in comparison with N175A and a transglycosidase-like activity with natural N-glycan as well); N175Q (site-directed mutagenesis, the mutant shows only residual hydrolytic activity); N175Q/Y217F (site-directed mutagenesis, the double mutant is a glycosynthase, but the additional mutation at Tyr217 does not further enhance the activity); N175S (site-directed mutagenesis, the mutant shows only residual hydrolytic activity); N175T (site-directed mutagenesis, the mutant shows only residual hydrolytic activity)
pH optimum: 6.5 (hydrolytic assay at); 7.2 (transglycosylation assay at)
Temperature optimum: 30 °C (assay at)
Cloning: expression of wild-type Endo-M and mutants in Escherichia coli strain BL21(DE3)
Names used: endo-beta-N-acetylglucosaminidase; endo-M; ENGase; the enzyme belongs to the glycoside hydrolase family 85, GH85